Pathway figure: Schematic overview of the roles of the Notch pathway in CD8+ T cells and its application to immunotherapy
Paper: Regulation of CD8+ T Cells and Antitumor Immunity by Notch Signaling. Shin-ichi Tsukumo, et al. Front Immunol. 2018;9:101. PMC5797591, Figure 1
Automatic matches of the figure's words to Homo sapiens gene names (unchecked): IFNG, HES1, DTX1

Caption: Schematic overview of the roles of the Notch pathway in CD8+ T cells and its application to immunotherapy. (A) The Notch pathway is stimulated during CD8+ T cell activation and is required for the production of effector molecules, such as IFNγ and granzyme B. Therefore, the modulation of the Notch pathway could be used to treat various diseases in which CD8+ T cells are involved. In addition, studies indicate that the Notch pathway is active in resting naïve and memory T cells in which the pathway is reportedly needed for the maintenance of these cells. (B) Coculture with Dll1-expressing OP9 stromal cells can generate CD8+ T cells from hematopoietic stem cells or iPSCs in vitro. In addition, the coculture system can generate memory stem cell-like T cells from activated CD8+ T cells. These in vitro generated CD8+ T cells could be superior reagents for antitumor immunity. GVHD, graft-versus-host disease; CAR, chimeric antigen receptor; iPSCs, induced pluripotent stem cells; HSCs, hematopoietic stem cells.
